The ECM-receptor interaction pathway and (B) the IL-17 signaling pathway
Subacromial bursa in patients with rotator cuff tear with or without adhesive capsulitis exhibits a differential transcriptome with potential molecular biomarkers☆. Qiuyuan Wang, et al. Heliyon. 2024 May 15;10(9). PMC11087971, F4

(A) The ECM-receptor interaction pathway and (B) the IL-17 signaling pathway. The red boxes represent upregulated genes and the light blue boxes represent downregulated genes. (For interpretation of the references to colour in this figure legend, the reader is referred to the Web version of this article.)

Possible Homo sapiens genes, matched automatically to the figure's text: CD44, VWF, NPNT, CHAD, DMP1, CD36, DSP, CD47, CD4, FADD, TAB2, TAB3, IL17RC, TRAF2, TRAF4, S100A9, S100A3, LCN2, S100A7, TG, MMP3, MMP9, MMP13, TRAF6
